Pathway figure: Lnc-ORA interacts with microRNA-532-3p and IGF2BP2 to inhibit skeletal muscle myogenesis
Paper: Lnc-ORA interacts with microRNA-532-3p and IGF2BP2 to inhibit skeletal muscle myogenesis. Rui Cai, et al. J Biol Chem. 2021 Jan-Jun;296:100376. PMC8289116, F11
Text mining of the figure suggests these Homo sapiens genes: IGF2BP2, MYOD1, MYH6, PTEN, PIK3CA, PIK3CB, PIK3CD, PIK3CG, PIK3R3, PIK3R4, PIK3R5, PIK3R6, PIK3R1, PIK3R2, AKT1, AKT2, AKT3

Caption: Molecular regulatory mechanism of lnc-ORA that inhibits skeletal muscle myogenesis and induces muscle atrophy. Lnc-ORA controls PTEN protein levels and further activates the PI3K/AKT signaling pathway by functioning as ceRNA to sponge miR-532-3p and interact with IGF2BP2. AKT, protein kinase B; ceRNA, competing endogenous RNA; IGF2BP2, insulin-like growth factor 2 mRNA-binding protein 2; lnc, long noncoding; lnc-ORA, obesity-related lncRNA; PTEN, phosphatase and tensin homolog.
